PdxQ - Micrococcineae
Micrococcineae, RegPrecise 3

Biological process: Pyridoxine/pyridoxal homeostasis; Metabolite transport
Effector: Pyridoxal-5-phosphate
Regulator family: GntR/MocR
Regulator type: Transcription factor
Genomes: Arthrobacter aurescens TC1 (2 genes); Arthrobacter sp. FB24 (3 genes); Janibacter sp. HTCC2649 (2 genes); Arthrobacter chlorophenolicus A6 (3 genes)
Most common sites: AGCGCTACTAT-(15)-ACGATAGCAGT, ACTGCTATCGT-(15)-ATAGTAGCGCT, AGCGCTATCAT-(15)-ACGATAGCACC, GGTGCTATCGT-(15)-ATGATAGCGCT

Regulated gene orthologs, most conserved first:
- pdxQ (Transcriptional regulator, GntR/MocR family): 4 of 4 genomes (AAur_0279, Arth_2457, JNB_02495, Achl_1139)
- PF00892 (Permease of the drug/metabolite transporter (DMT) superfamily): 4 of 4 genomes (AAur_0278, Arth_2456, JNB_02485, Achl_1140)
- pdxO2 (Pyridoxamine 5'-phosphate oxidase-related, FMN-binding): 2 of 4 genomes (Arth_2455, Achl_1141)
